# YybR/YdeP - Bacillales

Organism: Bacillales
Source: RegPrecise 3
Regulator type: Transcription factor
Regulation mode: activator
Genomes: Bacillus clausii KSM-K16 (2 genes); Oceanobacillus iheyensis HTE831 (3 genes); Bacillus subtilis subsp. subtilis str. 168 (5 genes); Bacillus cereus ATCC 14579 (2 genes); Bacillus halodurans C-125 (2 genes); Bacillus licheniformis DSM 13 (2 genes); Paenibacillus sp. JDR-2 (2 genes); Bacillus amyloliquefaciens FZB42 (3 genes)
Most common sites: TAGTATCAAAAAAGGTACTA, TAGTACCTTTTTTGATACTA, CAGTTTCTTTTTATATACTA, TAGTTTCTTTTATTATACTA, TAGTATAATAAAAGAAACTA, TAGTATCTTTAAGGAAACTA

Regulated gene orthologs, most conserved first:
- yybR (Transcriptional regulator, HxlR family): 8 of 8 genomes (ABC0784, OB0354, BSU40540, BC3320, BH0737, BLi00812, Pjdr2_4452, RBAM_037620)
- yfkO (Oxygen-insensitive NAD(P)H nitroreductase (EC 1.-.-.-) / Dihydropteridine reductase (EC 1.5.1.34)): 5 of 8 genomes (BSU07830, BC3321, BLi00813, Pjdr2_4453, RBAM_008000)
- ppaC (Manganese-dependent inorganic pyrophosphatase (EC 3.6.1.1)): 2 of 8 genomes (BSU40550, RBAM_037630)
- ydeP (Transcriptional regulator, HxlR family): 1 of 8 genomes (BSU05290)
- ydeQ (Putative NAD(P)H oxidoreductase): 1 of 8 genomes (BSU05300)
- BH0738 (Zinc-containing alcohol dehydrogenase / Quinone oxidoreductase ( NADPH:quinone reductase)): 1 of 8 genomes (BH0738)

Biological process: Multidrug resistance
Regulator family: HxlR
